The alcohol-related mechanism of liver injury during prolonged EtOH consumption
The Impact of Acute or Chronic Alcohol Intake on the NF-κB Signaling Pathway in Alcohol-Related Liver Disease. Aleksander J. Nowak, et al. Int J Mol Sci. 2020 Dec;21(24):9407. PMC7764163, F1

A schematic representation of the alcohol-related mechanism of liver injury during prolonged EtOH consumption. MeCHO causes an excessive release of reactive oxygen species (ROS) which leads to cellular damage and induction of the NF-κB pro-inflammatory pathway. Additionally, alcohol consumption results in gut permeability, which concludes in Kupffer cells stimulation by, i.e., endotoxins (LPS), which stimulates NF-κB-induced inflammation even further and also favors fatty acids overproduction. ADH—alcohol dehydrogenase, ALDH—aldehyde dehydrogenase, ER—endoplasmic reticulum, EtOH—ethanol, IKK—inhibitor of nuclear factor kappa B kinase complex, IκBα—inhibitor of nuclear factor kappa B alpha, LPS—lipopolysaccharide, MeCHO—acetaldehyde, MeCOOH—acetic acid, NF-κB—nuclear factor kappa-light-chain-enhancer of activated B cells, ROS—reactive oxygen species, SREBP-1c—sterol regulatory element-binding protein (for further insight on SREBP-1c, please refer to ), TNFR—TNF receptor, TNFα—tumor necrosis factor alpha, UPR—unfolded protein response.
